Isopentenyl diphosphate biosynthesis via DXP pathway in Parafrankia sp. (strain EAN1pec)

Class: Isoprenoid biosynthesis

Sub-pathway: isopentenyl diphosphate from 1-deoxy-D-xylulose 5-phosphate
Step 4 of 6: 2-C-methyl-D-erythritol 2,4-cyclodiphosphate synthase, gene ispF (Franean1_0364), UniProt A8LF85, EC 4.6.1.12
  4-CDP-2-C-methyl-D-erythritol 2-phosphate = 2-C-methyl-D-erythritol 2,4-cyclic diphosphate + CMP [RHEA:23864]
  Cofactors: a divalent metal cation
  Function: Involved in the biosynthesis of isopentenyl diphosphate (IPP) and dimethylallyl diphosphate (DMAPP), two major building blocks of isoprenoid compounds. Catalyzes the conversion of 4-diphosphocytidyl-2-C-methyl-D-erythritol 2-phosphate (CDP-ME2P) to 2-C-methyl-D-erythritol 2,4-cyclodiphosphate (ME-CPP) with a corresponding release of cytidine 5-monophosphate (CMP).
  Evidence for the pathway: by sequence model
Step 5 of 6: 4-hydroxy-3-methylbut-2-en-1-yl diphosphate synthase (flavodoxin), gene ispG (Franean1_1170), UniProt A8L6E2, EC 1.17.7.3
  (2E)-4-hydroxy-3-methylbut-2-enyl diphosphate + oxidized [flavodoxin] + H2O + 2 H(+) = 2-C-methyl-D-erythritol 2,4-cyclic diphosphate + reduced [flavodoxin] [RHEA:43604]
  Cofactors: [4Fe-4S] cluster
  Evidence for the pathway: by sequence model
